# lipase maturation factor 1
KEGG ortholog K23555
Symbol: LMF1

## Diseases
- Combined lipase deficiency (H01101)
- Primary hyperchylomicronemia (H01784)

## Functional classification
- KEGG Orthology (KO) > Brite Hierarchies > Protein families: genetic information processing > Membrane trafficking
- Membrane trafficking > Endoplasmic reticulum (ER) - Golgi transport > Others > Others

## Genes in model organisms
- Homo sapiens (human): LMF1
- Mus musculus (house mouse): Lmf1
- Rattus norvegicus (rat): Lmf1
- Danio rerio (zebrafish): lmf1

## References
- Yamada S et al. Expression profiling and differential screening between hepatoblastomas and the corresponding normal livers: identification of high expression of the PLK1 oncogene as a poor-prognostic indicator of hepatoblastomas. Oncogene 23:5901-11 (2004) doi:10.1038/sj.onc.1207782
